TAS2R4 (taste receptor, type 2, member 4)
Signalling relations curated in SPIKE. Organism: Homo sapiens.

Member of: TASTE2 (family)